# TPP regulon

Organism: Synechococcus elongatus PCC 7942
Source: RegPrecise 3
Regulator type: RNA regulatory element
Size: 1 genes in 1 operons
Method: comparative genomics reconstruction; positions are relative to the first gene's start codon

Regulated operons:
Operon thiC
  Element: TTGAGCAGGCTAGGG... at -216 (score 61.2)
  thiC (Synpcc7942_1096): Phosphomethylpyrimidine synthase

Biological process: Thiamine biosynthesis
Effector: Thiamine pyrophosphate
Regulator family: RF00059
Regulog: TPP - Cyanobacteria
